7,8-dihydroneopterin triphosphate biosynthesis in Homo sapiens (Human)

Class: Cofactor biosynthesis

Sub-pathway: 7,8-dihydroneopterin triphosphate from GTP
Step 1 of 1: GTP cyclohydrolase 1, gene GCH1, UniProt P30793, EC 3.5.4.16
  GTP + H2O = 7,8-dihydroneopterin 3'-triphosphate + formate + H(+) [RHEA:17473] PMID:16778797, PMID:2463916, PMID:3753653
  Regulation: GTP shows a positive allosteric effect, and tetrahydrobiopterin inhibits the enzyme activity. Zinc is required for catalytic activity. Inhibited by Mg(2+).
  Location: Cytoplasm. Nucleus
  Function: Positively regulates nitric oxide synthesis in umbilical vein endothelial cells (HUVECs). May be involved in dopamine synthesis. May modify pain sensitivity and persistence. Isoform GCH-1 is the functional enzyme, the potential function of the enzymatically inactive isoforms remains unknown.
  Evidence for the pathway: curator inference (PMID:16778797, PMID:2463916, PMID:3753653)
